The proposed cannabinoid biosynthetic pathway
Identification of olivetolic acid cyclase from Cannabis sativa reveals a unique catalytic route to plant polyketides. Steve J. Gagne, et al. Proc Natl Acad Sci U S A. 2012 Jul 31;109(31):12811-12816. PMC3411943, F1

The proposed cannabinoid biosynthetic pathway. (A) The pathway leading to the major cannabinoids Δ9-tetrahydrocannabinolic acid (THCA) and cannabidiolic acid (CBDA), which decarboxylate to yield Δ9-tetrahydrocannabinol (THC) and cannabidiol (CBD), respectively. (B) Recombinant TKS enzyme produces triketide (PDAL) and tetraketide (HTAL and olivetol) by-products in vitro.
